KLRD1: innate immunity interactions
Curated in InnateDB. Organism: Homo sapiens.

- Complex of 3 interactors (physical association). anti bait coimmunoprecipitation, natural killer cell, acute lymphoblastic leukemia cell line, PMID 16237464; affinity chromatography technology, PMID 9034158; affinity chromatography technology, PMID 10320637; affinity chromatography technology, PMID 8943374
- Complex of 3 interactors (physical association). surface plasmon resonance, PMID 18448674
- Complex of 3 interactors (physical interaction). x-ray crystallography, PMID 18083576
- Complex of 4 interactors (physical association). anti tag coimmunoprecipitation, PMID 15845448
- Complex of 5 interactors (physical association). x-ray crystallography, PMID 18448674; surface plasmon resonance, PMID 18083576